OR2T4: pathway-derived functional interactions
Reactome functional interaction network. Organism: Homo sapiens.

OR2T4 is functionally linked, without direction, to [same complex, shared input] GNAL, GNB1, GNG13.